Compound: 3'-Hydroxyflavonoid
KEGG compound C02790

[Reactions]
* Flavonoid + [Reduced NADPH---hemoprotein reductase] + Oxygen <=> 3'-Hydroxyflavonoid + [Oxidized NADPH---hemoprotein reductase] + H2O (R03615, EC 1.14.14.82)

[Comment]
* Generic compound in reaction hierarchy

[Cross-references]
* PubChem: 5741
